# BRAF-MAP2K1-MAP2K2-YWHAE complex

Organism: Homo sapiens

## Subunits
Serine/threonine-protein kinase B-raf (BRAF, UniProt P15056), EC 2.7.11.1. Involved in the transduction of mitogenic signals from the cell membrane to the nucleus. May play a role in the postsynaptic responses of hippocampal neuron
Dual specificity mitogen-activated protein kinase kinase 1 (MAP2K1, UniProt Q02750), EC 2.7.12.2. Dual specificity protein kinase which acts as an essential component of the MAP kinase signal transduction pathway. Binding of extracellular ligands such as growth factors, cytokines and hormones to their cell-surface receptors activates RAS and this initiates RAF1 activation. RAF1 then further activates the dual-specificity protein kinases MAP2K1/MEK1 and MAP2K2/MEK2. Both MAP2K1/MEK1 and MAP2K2/MEK2 function specifically in the MAPK/ERK cascade, and catalyze the concomitant phosphorylation of a threonine and a tyrosine residue in a Thr-Glu-Tyr sequence located in the extracellular signal-regulated kinases MAPK3/ERK1 and MAPK1/ERK2, leading to their activation and further transduction of the signal within the MAPK/ERK cascade. Depending on the cellular context, this pathway mediates diverse biological functions such as cell growth, adhesion, survival and differentiation, predominantly through the regulation of transcription, metabolism and cytoskeletal rearrangements. One target of the MAPK/ERK cascade is peroxisome proliferator-activated receptor gamma (PPARG), a nuclear receptor that promotes differentiation and apoptosis. MAP2K1/MEK1 has been shown to export PPARG from the nucleus. The MAPK/ERK cascade is also involved in the regulation of endosomal dynamics, including lysosome processing and endosome cycling through the perinuclear recycling compartment (PNRC), as well as in the fragmentation of the Golgi apparatus during mitosis.
Dual specificity mitogen-activated protein kinase kinase 2 (MAP2K2, UniProt P36507), EC 2.7.12.2. Catalyzes the concomitant phosphorylation of a threonine and a tyrosine residue in a Thr-Glu-Tyr sequence located in MAP kinases. Activates the ERK1 and ERK2 MAP kinases
14-3-3 protein epsilon (YWHAE, UniProt P62258). Adapter protein implicated in the regulation of a large spectrum of both general and specialized signaling pathways. Binds to a large number of partners, usually by recognition of a phosphoserine or phosphothreonine motif. Binding generally results in the modulation of the activity of the binding partner.